Pathway figure: The Genetics of Alcohol Dependence: Advancing Towards Systems-based Approaches
Paper: The Genetics of Alcohol Dependence: Advancing Towards Systems-based Approaches. RHC Palmer, et al. Drug Alcohol Depend. ;125(3):179-191. PMC3470479, F1
Text mining of the figure suggests these Homo sapiens genes: ADH1B, ALDH2, CYP2E1

Caption: This adapted figure from is used to illustrate an example of a theoretical systems model showing genes involved in alcohol metabolism and alcohol’s effect on the brain’s reward pathway. Note that for the sake of simplicity, the figure does not represent all of the pathways involved, for example, projections from the ventral tegmental area to the amygdala and hippocampus. The figure depicts each of the three components of addiction (intoxication, withdrawal, and Preoccupation), which are mediated by different neurotransmitters and systems that are compromised by alcohol; solid and dotted lines indicate glutamatergic projections, dashed arrows represent dopaminergic projections. Abbreviations. Acb - nucleus accumbens; BNST - bed nucleus of the stria terminalis; CeA - central nucleus of the amygdala; CRF - corticotropin-releasing factor; DGP - dorsal globus pallidus; NE - norepinephrine; SNc - substantia nigra pars compacta; VGP - ventral globus pallidus; VTA, ventral tegmental area. Based on the segments shown, the presence of alcohol in the system is limited by the genetic profile of the metabolic system, while alcohol’s effect on the reward pathway is limited by variation in GABAergic transmission, glutamate transmission, and dopamine transmission. Gene names shown in italics indicates possible sources of variation in the system. Adapted by permission from Macmillan Publishers Ltd: Neuropsychopharmacology (Koob, G.F., Volkow, N.D., 2010. Neurocircuitry of addiction. Neuropsychopharmacology 35, 217–238.), copyright 2010.
